Inhibition, aromatase activity in plasma leads to Reduction, Plasma 17beta-estradiol concentrations
Key event relationship 3395, AOP-Wiki
Upstream event: Inhibition, aromatase activity in plasma
Downstream event: Reduction, Plasma 17beta-estradiol concentrations

Part of:
- Aromatase inhibition leads to reproductive toxicity (including growth and developmental toxicity) in adult female zebrafish (AOP 549)